A compound

Reactions:
* L-Cysteine + Oxygen <=> this compound + CO2 + H2O (R13405, EC 1.13.11.95)
* this compound + Oxygen <=> (Z)-2-Aminoethene-1-sulfonate (R13406, EC 1.13.11.95)

Name of this compound: (Z)-(2-Aminovinyl)sulfanolate
KEGG compound C22976
